A KEGG ortholog group

[Pathways]
- Cytokine-cytokine receptor interaction (map04060)
- PI3K-Akt signaling pathway (map04151)
- Necroptosis (map04217)
- Osteoclast differentiation (map04380)
- Toll-like receptor signaling pathway (map04620)
- NOD-like receptor signaling pathway (map04621)
- JAK-STAT signaling pathway (map04630)
- Natural killer cell mediated cytotoxicity (map04650)
- Hepatitis C (map05160)
- Hepatitis B (map05161)
- Measles (map05162)
- Influenza A (map05164)
- Human papillomavirus infection (map05165)
- Kaposi sarcoma-associated herpesvirus infection (map05167)
- Herpes simplex virus 1 infection (map05168)
- Epstein-Barr virus infection (map05169)
- Coronavirus disease - COVID-19 (map05171)
- Pathways in cancer (map05200)

[Diseases]
- Disorders of innate immunity (H02525)

[Functional classification]
- KEGG Orthology (KO) > Brite Hierarchies > Protein families: signaling and cellular processes > Cytokine receptors
- Cytokine receptors > Interleukin receptor families > IFN receptor family

The ortholog described above: interferon receptor 1
KEGG ortholog K05130
Symbol: IFNAR1

[Genes in model organisms]
- Homo sapiens (human): IFNAR1
- Mus musculus (house mouse): Ifnar1
- Rattus norvegicus (rat): Ifnar1
- Danio rerio (zebrafish): il10rb

[Cross-references]
- GO: 0004905

[References]
- Uze G et al. Genetic transfer of a functional human interferon alpha receptor into mouse cells: cloning and expression of its cDNA. Cell 60:225-34 (1990) PMID:2153461
